isosakuranetin
organism not stated, Comparative Toxicogenomics Database, MeSH C538973

Isosakuranetin results in decreased activity of protein:
- TRPM3 (PMID 28715803)
